EC 1.1.1.107, pyridoxal 4-dehydrogenase (SABIO-RK enzyme)
Other names: pyridoxal:NAD+ 4-oxidoreductase; pyridoxal dehydrogenase
Class: Oxidoreductases > Acting on the CH-OH group of donors > With NAD(+) or NADP(+) as acceptor

Reactions measured:
- NAD+ + D-Arabinose <-> NADH + H+ + D-Arabinono-1,4-lactone
- NAD+ + Pyridoxal <-> NADH + H+ + 4-Pyridoxolactone
- NAD+ + L-Fucose <-> NADH + H+ + L-Fucono-1,5-lactone
- NAD+ + L-Xylose <-> NADH + H+ + L-Xylono-1,5-lactone
- NADP+ + Pyridoxal <-> H+ + NADPH + 4-Pyridoxolactone